Type: synthetic organic

Targets:
AKT serine/threonine kinase 1 [AKT1] (inhibitor, inhibition; pKi 10.2; human; PMID 24978597)
AKT serine/threonine kinase 2 [AKT2] (inhibitor, inhibition; pKi 8.9; human; PMID 24978597)
AKT serine/threonine kinase 3 [AKT3] (inhibitor, inhibition; pKi 8.8; human; PMID 24978597)

Ligand: uprosertib